A pathway in Homo sapiens.

Steps of the pathway:
- D-glucopyranose is converted to D-glucopyranose 6-phosphate (catalysed by HK2)
- D-glucopyranose 6-phosphate is converted to UDP-α-D-glucose (catalysed by PGM1; dashed line)
- D-glucopyranose 6-phosphate is converted to α-D-glucose 6-phosphate (dashed line)
- UDP-α-D-glucose <=> UDP-α-D-galactose (catalysed by GALE)
- UDP-α-D-glucose is converted to UDP-α-D-glucuronate (catalysed by UGDH)
- UDP-α-D-glucuronate is converted to UDP-α-D-xylose (catalysed by UXS1)
- α-D-glucose 6-phosphate <=> β-D-fructofuranose 6-phosphate (catalysed by GPI)
- β-D-fructofuranose 6-phosphate <=> D-glucosamine 6-phosphate (catalysed by GFPT1)
- D-glucosamine 6-phosphate <=> D-galactosamine 6-phosphate
- D-glucosamine 6-phosphate <=> α-D-glucosamine 1-phosphate
- D-galactosamine 6-phosphate <=> α-D-galactosamine 1-phosphate
- α-D-galactosamine 1-phosphate is converted to N-acetyl-α-D-galactosamine 1-phosphate
- N-acetyl-α-D-galactosamine 1-phosphate is converted to UDP-N-acetyl-α-D-galactosamine
- α-D-glucosamine 1-phosphate is converted to N-acetyl-α-D-glucosamine 6-phosphate
- N-acetyl-α-D-glucosamine 6-phosphate <=> N-acetyl-α-D-glucosamine 1-phosphate (catalysed by PGM3)
- N-acetyl-α-D-glucosamine 1-phosphate is converted to UDP-N-acetyl-α-D-glucosamine
- UDP-N-acetyl-α-D-glucosamine is converted to UDP-N-acetyl-α-D-galactosamine (catalysed by GALE)

Also drawn, without a connecting line: HK1; HK3; GCK

Gene products (11): UGDH, GALE, GPI, HK3, UXS1, GCK, HK2, PGM3, PGM1, HK1, GFPT1

Small molecules: UDP-α-D-glucose (ChEBI 58885), UDP-α-D-galactose (ChEBI 66914), β-D-fructofuranose 6-phosphate (ChEBI 57634), N-acetyl-α-D-galactosamine 1-phosphate (ChEBI 61970), α-D-galactosamine 1-phosphate (ChEBI 142399), D-galactosamine 6-phosphate (ChEBI 71674), D-glucosamine 6-phosphate (ChEBI 58725), UDP-N-acetyl-α-D-galactosamine (ChEBI 67138), UDP-N-acetyl-α-D-glucosamine (ChEBI 57705), N-acetyl-α-D-glucosamine 1-phosphate (ChEBI 57776), N-acetyl-α-D-glucosamine 6-phosphate (ChEBI 57513), α-D-glucosamine 1-phosphate (ChEBI 58516), α-D-glucose 6-phosphate (ChEBI 58225), D-glucopyranose 6-phosphate (ChEBI 4170), D-glucopyranose (ChEBI 4167), UDP-α-D-xylose (ChEBI 57632), UDP-α-D-glucuronate (ChEBI 58052)

This is the pathway: UDP-derived sugars synthesis in fibroblasts
Organism: Homo sapiens. WikiPathways WP5394.
Classified as: nucleotide sugar metabolic pathway; classic metabolic pathway; fibroblast

One of the main roles of fibroblasts is the secretion of the extracellular matrix components such as glycosaminoglycans (GAGs). This pathway describes the synthesis of GAGs precursors - five UDP-derived sugars (UDP-α-D-galactose, UDP-α-D-glucuronate, UDP-α-D-xylose, UDP-N-acetyl-α-D-galactosamine, UDP-N-α-alpha-D-glucosamine). It takes place in the cytosol, where it starts with the conversion of D-glucopyranose to D-glucopyranose 6-phosphate, after which it can either proceed via a shorter or a longer path. The shorter leads to the synthesis of UDP-α-D-galactose, UDP-α-D-glucuronate and UDP-α-D-xylose, while the longer leads to the synthesis of UDP-N-acetyl-α-D-galactosamine and UDP-N-acetyl-α-D-glucosamine. Some of the enzymes are missing in the pathway and can be a subject for future research.
This pathway was created based on the pathway information from the MetaCyc database (see Bibliography).

References:
- Keseler I (2007) Pathway: UDP-N-acetyl-D-glucosamine biosynthesis I https://metacyc.org/META/NEW-IMAGE?type=PATHWAY&object=UDPNAGSYN-PWY.
- Casale J et al. (2023) Biochemistry, Glycosaminoglycans https://www.ncbi.nlm.nih.gov/books/NBK544295/#:~:text=The%20process%20of%20GAG%20biosynthesis,and%20UDP%2DN%2Dacetylgalactosamine..
- Tissier C (2005) Pathway: UDP-α-D-xylose biosynthesis https://metacyc.org/META/NEW-IMAGE?type=PATHWAY&object=PWY-4821&ENZORG=NIL.
- Caspi R et al. (2020) The MetaCyc database of metabolic pathways and enzymes - a 2019 update. Nucleic Acids Res. PMID 31586394
- Fulcher CA et al. (2007) Pathway: UDP-N-acetyl-D-glucosamine biosynthesis II https://metacyc.org/META/NEW-IMAGE?type=PATHWAY&object=UDPNACETYLGALSYN-PWY.
- Fulcher CA (2007) Pathway: UDP-N-acetyl-D-galactosamine biosynthesis I https://metacyc.org/META/NEW-IMAGE?type=PATHWAY&object=PWY-5512&ENZORG=TAX-9606.
- Caspi R (2018) Pathway: UDP-N-acetyl-D-galactosamine biosynthesis III https://metacyc.org/META/NEW-IMAGE?type=PATHWAY&object=PWY-8013.
- Caspi R (2013) Pathway: UDP-α-D-galactose biosynthesis https://metacyc.org/META/NEW-IMAGE?type=PATHWAY&object=PWY-7344&ENZORG=TAX-9606.
- Caspi R et al. (2007) Pathway: UDP-N-acetyl-D-galactosamine biosynthesis II https://metacyc.org/META/NEW-IMAGE?type=PATHWAY&object=PWY-5514.
- Caspi R (2013) Pathway: UDP-α-D-glucuronate biosynthesis (from UDP-glucose) https://metacyc.org/META/NEW-IMAGE?type=PATHWAY&object=PWY-7346.
- Huang YF et al. (2021) Novel Insight Into Glycosaminoglycan Biosynthesis Based on Gene Expression Profiles. Front Cell Dev Biol. PMID 34552927